Organism: Homo sapiens
Source: miRTarBase
Content: experimentally tested microRNA to target interactions; genes are those of the organism named

Repressed targets with strong evidence (8):
- BCL2 (BCL2 apoptosis regulator): qRT-PCR, Western blot; PMID 27596960
- CCND1 (cyclin D1): qRT-PCR, GFP reporter assay, Western blot; PMID 18483394
- CCND2 (cyclin D2): qRT-PCR, Western blot; PMID 26393798
- CCNE1 (cyclin E1): Luciferase reporter assay (site ACCAGUGCGUGCUCCCGAUGCUGCUA, AUGCCUUUGAUGAACUGUUUUGUAAGUGCUGCUA); PMID 19944013
- IL17A (interleukin 17A): qRT-PCR, Western blot; PMID 27596960
- TWIST1 (twist family bHLH transcription factor 1): Luciferase reporter assay, qRT-PCR, Western blot; PMID 28123352
- VEGFA (vascular endothelial growth factor A): qRT-PCR, Western blot; PMID 27596960
- VSIR (V-set immunoregulatory receptor): Luciferase reporter assay, Microarray; PMID 28261881

Weak evidence from HITS-CLIP, PMID 19536157 (2):
GNG2, UBN2

Weak evidence from HITS-CLIP, PMID 21572407 (2):
- TSPAN6 (tetraspanin 6)
- CNTNAP5 (contactin associated protein family member 5)

Weak evidence from HITS-CLIP, PMID 23313552 (3):
BRWD1, SMNDC1, KITLG

Weak evidence from HITS-CLIP, PMID 23824327 (6):
PKN2, ELK4, DUSP19, MIX23, LY6G6E, CD226

Weak evidence from HITS-CLIP, PMID 24906430 (1):
- TSC22D2 (TSC22 domain family member 2)

Weak evidence from HITS-CLIP, PMID 27418678 (1):
MCM8

Weak evidence from PAR-CLIP, HITS-CLIP, PMID 21572407 (1):
ACSL4

Weak evidence from PAR-CLIP, PMID 20371350 (10):
ANP32E, ATF7IP, EIF2S3, IKBIP, MATR3, PCNA, PIGA, USP25, ZNF749, ZRANB1

Weak evidence from PAR-CLIP, PMID 21572407 (8):
ATXN1, CBX5, DCUN1D1, KLHL15, PAFAH1B2, PLS1, RNF146, TFAP4

Weak evidence from PAR-CLIP, PMID 22012620 (7):
- PIGM (phosphatidylinositol glycan anchor biosynthesis class M)
- GOLIM4 (golgi integral membrane protein 4)
- GOLGA7 (golgin A7)
- FABP7 (fatty acid binding protein 7)
- RNF6 (ring finger protein 6)
- ARL8B (ARF like GTPase 8B)
- TMEM67 (transmembrane protein 67)

Weak evidence from PAR-CLIP, PMID 22100165 (3):
INSL4, ZNF70, ZNF99

Weak evidence from PAR-CLIP, PMID 23446348 (10):
- CHMP2B (charged multivesicular body protein 2B)
- DUSP5 (dual specificity phosphatase 5)
- LSM14A (LSM14A mRNA processing body assembly factor)
- PPP6C (protein phosphatase 6 catalytic subunit)
- RYK (receptor like tyrosine kinase)
- TRMO (tRNA methyltransferase O)
- TXNIP (thioredoxin interacting protein)
- UQCRB (ubiquinol-cytochrome c reductase binding protein)
- ZCCHC2 (zinc finger CCHC-type containing 2)
- ZNF180 (zinc finger protein 180)

Weak evidence from PAR-CLIP, PMID 23592263 (25):
- AHR (aryl hydrocarbon receptor)
- AKIRIN1 (akirin 1)
- BCL2L11 (BCL2 like 11)
- BEX3 (brain expressed X-linked 3)
- CCDC86 (coiled-coil domain containing 86)
- CERK (ceramide kinase)
- COASY (Coenzyme A synthase)
- CPS1 (carbamoyl-phosphate synthase 1)
- E2F2 (E2F transcription factor 2)
- FAM217B (family with sequence similarity 217 member B)
- FOXN3 (forkhead box N3)
- GNPNAT1 (glucosamine-phosphate N-acetyltransferase 1)
- HNRNPF (heterogeneous nuclear ribonucleoprotein F)
- ITSN2 (intersectin 2)
- JMY (junction mediating and regulatory protein, p53 cofactor)
- MKLN1 (muskelin 1)
- NLN (neurolysin)
- NOLC1 (nucleolar and coiled-body phosphoprotein 1)
- RIMOC1 (RAB7A interacting MON1-CCZ1 complex subunit 1)
- SLITRK4 (SLIT and NTRK like family member 4)
- SMIM13 (small integral membrane protein 13)
- STAU1 (staufen double-stranded RNA binding protein 1)
- WDCP (WD repeat and coiled coil containing)
- WDR26 (WD repeat domain 26)
- ZFX (zinc finger protein X-linked)

Weak evidence from PAR-CLIP, PMID 24398324 (7):
ABCF2, GNG12, NEURL1B, SPPL2A, TP53INP1, TSPYL1, XPO4

Weak evidence from PAR-CLIP, PMID 26701625 (4):
HMGA2, HNRNPU, NPM1, RAC1

Weak evidence from PAR-CLIP, PMID 27292025 (1):
- AMD1 (adenosylmethionine decarboxylase 1)

Weak evidence from qRT-PCR, PMID 23175429 (1):
- ZYX (zyxin)

microRNA: hsa-miR-16-1-3p
